# GRIN2C
Organism: Homo sapiens
Protein name: Glutamate receptor ionotropic, NMDA 2C

Ligands in cell-cell communication lists:
- IL16 (Pro-interleukin-16): listed by Baccin 2019 (via LIANA), CellPhoneDB (via LIANA), CellTalkDB, Cellinker (via LIANA), EMBRACE (via LIANA), LIANA consensus, LRdb, NicheNet v1, NicheNet v2, OmniPath ligrecextra, Qiao 2014, Ramilowski 2015, iTALK; literature supported; predicted; cytokine; PMID 26198319, 32196115, 32103204, 10479680
- D-Serine: listed by MEBOCOST, MetaLinksDB; metabolite receptor; metabolite activation; metabolite inhibition; score 875
- Glycine: listed by MEBOCOST, MetaLinksDB; metabolite receptor; metabolite activation
- L-Aspartic acid: listed by MEBOCOST, MetaLinksDB; metabolite receptor; metabolite activation; score 936
- L-Glutamic acid: listed by MEBOCOST, MetaLinksDB; metabolite receptor; metabolite activation; score 972
- Calcium: listed by MetaLinksDB; metabolite activation; score 910
- Glu (made or released through GLS+SLC17A6+SLC17A7+SLC17A8): listed by NeuronChatDB; Neurotransmitter
- Meperidine: listed by MetaLinksDB; metabolite inhibition; score 800